Curated chemical-gene interactions, Comparative Toxicogenomics Database
Organism: Bos taurus

The compound results in increased expression of protein:
- GH1, IGF1 (PMID 21323755)

The compound results in increased expression of mRNA:
- IGF1R, INSR (PMID 21323755)

The compound affects the expression of mRNA:
- GHR (PMID 21323755)

Interactions in context:
- [boldenone undecylenate co-treated with the compound] results in increased expression of AR mRNA (PMID 16023321)
- [Testosterone co-treated with the compound] results in increased expression of AR mRNA (PMID 16023321)
- [boldenone undecylenate co-treated with the compound] results in decreased expression of DBI mRNA (PMID 16023321)
- [Testosterone co-treated with the compound] results in decreased expression of DBI mRNA (PMID 16023321)
- [boldenone undecylenate co-treated with the compound] results in increased expression of ESR1 mRNA (PMID 16023321)
- [Testosterone co-treated with the compound] results in increased expression of ESR1 mRNA (PMID 16023321)
- Progesterone inhibits the reaction [the compound results in increased expression of GHR mRNA] (PMID 21323755)
- [boldenone undecylenate co-treated with the compound] results in decreased expression of HMGCS1 mRNA (PMID 16023321)
- [Testosterone co-treated with the compound] results in decreased expression of HMGCS1 mRNA (PMID 16023321)
- [boldenone undecylenate co-treated with the compound] results in decreased expression of HPGD mRNA (PMID 16023321)
- [Testosterone co-treated with the compound] results in decreased expression of HPGD mRNA (PMID 16023321)
- Progesterone inhibits the reaction [the compound results in increased expression of IGF1R mRNA] (PMID 21323755)
- [boldenone undecylenate co-treated with the compound] results in increased expression of MAF mRNA (PMID 16023321)
- [Testosterone co-treated with the compound] results in increased expression of MAF mRNA (PMID 16023321)
- [boldenone undecylenate co-treated with the compound] results in decreased expression of SPDEF mRNA (PMID 16023321)
- [Testosterone co-treated with the compound] results in decreased expression of SPDEF mRNA (PMID 16023321)

Compound: estradiol 3-benzoate (MeSH C074283)
